ModelSEED biochemistry: compounds

1-naphthalenol, decahydro-1,4a-dimethyl-7-(1-methylethenyl)-, (1S,4aS,7R,8aS)- (cpd24327): formula C15H26O, charge 0, mass 222.0; SMILES C=C(C)[C@@H]1CC[C@]2(C)CCC[C@](C)(O)[C@H]2C1; InChIKey DPQYOKVMVCQHMY-QPSCCSFWSA-N; synonyms 5beta,10alpha-eudesm-11-en-4-ol; intermedeol; MetaCyc CPD-14374; reaction: H2O + Farnesyldiphosphate => PPi + 1-naphthalenol, decahydro-1,4a-dimethyl-7-(1-methylethenyl)-, (1S,4aS,7R,8aS)- (rxn23646)
CPD-14375 (cpd24328): synonyms a glycopeptide-D-mannosyl-N4-N-acetyl-D-glucosamine; MetaCyc CPD-14375; reaction: H2O + a-glycopeptide-D-mannosyl-Nsup4sup-N-ace <=> CPD-14375 + N-acetyl-D-glucosamine-asparagine (rxn18008)
(+)-selina-4,11-diene (cpd24329): formula C15H24, charge 0, mass 204.0; SMILES C=C(C)C1CC[C@@]2(C)CCCC(C)=C2C1; InChIKey MOTCYZHGMCNNRH-AWKYBWMHSA-N; synonyms alpha-cyperene; eudesma-4,11-diene; naphthalene, 1,2,3,4,4a,5,6,7-octahydro-4a,8-dimethyl-2-(1-methylethenyl)-, (2R-cis)-; MetaCyc CPD-14376; reaction: Farnesyldiphosphate => PPi + (+)-selina-4,11-diene (rxn23653)
2,5-cyclohexadiene-1-carboxylic acid (cpd24331): formula C7H7O2, charge -1, mass 124.0; SMILES O=C([O-])C1C=CCC=C1; InChIKey SITZRXZBFQSDJO-UHFFFAOYSA-M; synonyms cyclohex-2,5-dienecarboxylate; cyclohexa-2,5-diene-1-carboxylic acid; MetaCyc CPD-14381
1,4-cyclohexadiene-1-carboxylic acid (cpd24332): formula C7H7O2, charge -1, mass 124.0; SMILES O=C([O-])C1=CCC=CC1; InChIKey XCSQXCKDEVRTHN-UHFFFAOYSA-M; synonyms cyclohex-1,4-dienecarboxylate; cyclohexa-1,4-diene-1-carboxylic acid; MetaCyc CPD-14382
9-oxoxanthene (cpd24333): formula C13H8O2, charge 0, mass 196.0; SMILES O=c1c2ccccc2oc2ccccc12; InChIKey JNELGWHKGNBSMD-UHFFFAOYSA-N; synonyms 9-xanthenone; 9-xanthone; 9H-xanthen-9-one; benzophenone oxide; dibenzo-gamma-pyrone; diphenyline ketone oxide; xanthone; MetaCyc CPD-14383
Ethyl_oleate (cpd24338): formula C20H38O2, charge 0, mass 310.0; SMILES CCCCCCCC/C=C\CCCCCCCC(=O)OCC; InChIKey LVGKNOAMLMIIKO-QXMHVHEDSA-N; synonyms Ethyl cis-9-octadecenoate; ethyl (9Z)-octadec-9-enoate; ethyl (9Z)-octadecenoate; ethyl oleate; oleic acid ethyl ester; MetaCyc CPD-14388; ChEBI 84940; reaction: H2O + Ethyl_oleate => H+ + Ethanol + Oleate (rxn23664)
Ag++ (cpd24345): formula Ag, charge 2, mass 108.0; SMILES [Ag+2]; InChIKey XYDQMRVDDPZFMM-UHFFFAOYSA-N; synonyms Ag+2; Ag2+; AgII; silver(II); MetaCyc CPD-1486
Sn++ (cpd24346): formula Sn, charge 2, mass 119.0; SMILES [Sn+2]; InChIKey IUTCEZPPWBHGIX-UHFFFAOYSA-N; synonyms Sn+2; Sn2+; SnII; tin (II) ion; tin(II); tin(II) cation; tin, ion (Sn2+); MetaCyc CPD-1490
Be++ (cpd24347): formula Be, charge 2; SMILES [Be+2]; InChIKey PWOSZCQLSAMRQW-UHFFFAOYSA-N; synonyms Be+2; Be2+; BeII; MetaCyc CPD-1492
CPD-154 (cpd24348): formula C7H10NO6R, charge 0; SMILES *C(=O)N[C@@H]1C(=O)O[C@H](CO)[C@@H](O)[C@@H]1O; synonyms an N-acyl-D-mannosaminolactone; MetaCyc CPD-154; reaction: NAD + CPD-1109 <=> NADH + H+ + CPD-154 (rxn20232)
1,3-benzenediol, 4-bromo- (cpd24350): formula C6H5BrO2, charge 0, mass 189.0; SMILES Oc1ccc(Br)c(O)c1; InChIKey MPCCNXGZCOXPMG-UHFFFAOYSA-N; synonyms 2-bromobenzene-1,5-diol; 4-bromoresorcinol; MetaCyc CPD-1621
CPD-168 (cpd24352): formula C11H16O10R2, charge 0; SMILES *C(=O)OC[C@H](CO[C@@H]1O[C@H](CO)[C@@H](O)[C@H](O)[C@H]1O)OC(*)=O; MetaCyc CPD-168; reaction: 1,2-Diacyl-sn-glycerol + UDP-GLUCOSE <=> UDP + H+ + CPD-168 (rxn17534)
5-alpha-ergosta-7,22-diene-3-beta-5-diol (cpd24355): formula C28H46O2, charge 0, mass 414.0; SMILES CC(C)C(C)/C=C/C(C)C1CCC2C3=CCC4(O)CC(O)CCC4(C)C3CCC21C; InChIKey KKCUYJKFHVZXJO-BQYQJAHWSA-N; MetaCyc CPD-1833
all-trans-undecaprenol (cpd24358): formula C55H90O, charge 0, mass 766.0; SMILES CC(C)=CCC/C(C)=C/CC/C(C)=C/CC/C(C)=C/CC/C(C)=C/CC/C(C)=C/CC/C(C)=C/CC/C(C)=C/CC/C(C)=C/CC/C(C)=C/CC/C(C)=C/CO; InChIKey TXKJNHBRVLCYFX-RDQGWRCRSA-N; synonyms (2E,6E,10E,14E,18E,22E,26E,30E,34E,38E)-3,7,11,15,19,23,27,31,35,39,43-undecamethyltetratetraconta-2,6,10,14,18,22,26,30,34,38,42-undecaen-1-ol; MetaCyc CPD-188; ChEBI 16591; reaction: ATP + all-trans-undecaprenol <=> ADP + H+ + Undecaprenylphosphate (rxn49569)
Cs+ (cpd24363): formula Cs, charge 1; SMILES [Cs+]; InChIKey NCMHKCKGHRPLCM-UHFFFAOYSA-N; synonyms CsI; cesium ion; cesium(I); MetaCyc CPD-2
1-iodopropane (cpd24364): formula C3H7I, charge 0, mass 170.0; SMILES CCCI; InChIKey PVWOIHVRPOBWPI-UHFFFAOYSA-N; synonyms propyliodide; MetaCyc CPD-2061
Tl+ (cpd24365): formula Tl, charge 1, mass 204.0; SMILES [TlH2+]; InChIKey ZLUSCZLCHQSJRU-UHFFFAOYSA-N; synonyms TlI; thallium ion; thallium(I); MetaCyc CPD-21
Fe3S3 (cpd24379): formula Fe3S3, charge 0, mass 263.721; SMILES [S]1[Fe][S-]2->[Fe][S][Fe]<-21; InChIKey IAVISRBOGCXYND-UHFFFAOYSA-N; synonyms Fe3S3 center; Fe3S3 cluster; Fe3S3 iron-sulfur center; Fe3S3 iron-sulfur cluster; [3Fe-3S]; [3Fe-3S] iron-sulfur cluster; a Fe3S3 center; a Fe3S3 cluster; MetaCyc CPD-23
methylsuccinate (cpd24381): formula C5H6O4, charge -2, mass 132.0; SMILES CC(CC(=O)[O-])C(=O)[O-]; InChIKey WXUAQHNMJWJLTG-UHFFFAOYSA-L; synonyms 2-methylbutanedioate; methylsuccinic acid; MetaCyc CPD-2461
benzylmalonate (cpd24382): formula C9H6O4, charge -2, mass 180.0; SMILES O=C([O-])C(C(=O)[O-])c1ccccc1; InChIKey WWYDYZMNFQIYPT-UHFFFAOYSA-L; MetaCyc CPD-2462
L-4-amino-3-isoxazolidinone (cpd24383): formula C3H6N2O2, charge 0, mass 102.0; SMILES [NH3+][C@H]1CO[N-]C1=O; InChIKey DYDCUQKUCUHJBH-REOHCLBHSA-N; synonyms L-4-amino-3-isoxazolidone; L-cycloserine; MetaCyc CPD-2483
CPD-270 (cpd24384): formula C7H12NO6R, charge 0; SMILES *C(=O)N[C@@H]1[C@@H](O)[C@H](O)[C@@H](CO)O[C@H]1O; synonyms an N-acyl-D-glucosamine; MetaCyc CPD-270; reaction: CPD-270 <=> CPD-1109 (rxn20231)
nicotine N'-oxide (cpd24386): formula C10H14N2O, charge 0, mass 178.0; SMILES C[N+]1([O-])CCC[C@H]1c1cccnc1; InChIKey RWFBQHICRCUQJJ-NUHJPDEHSA-N; synonyms (S)-nicotine N1'-oxide; nicotine-1'-N-oxide; MetaCyc CPD-2743; reaction: NADPH + O2 + Nicotine => H2O + NADP + nicotine N'-oxide (rxn26996)
nicotine-glucuronide (cpd24387): formula C16H22N2O6, charge 0, mass 338.0; SMILES CN1CCC[C@H]1c1ccc[n+]([C@H]2O[C@H](C(=O)[O-])[C@@H](O)[C@H](O)[C@H]2O)c1; InChIKey SAWAIULJDYFLPD-SOAFEQHCSA-N; MetaCyc CPD-2744; reaction: UDPglucuronate + Nicotine <=> UDP + H+ + nicotine-glucuronide (rxn26998)
cotinine-glucuronide (cpd24388): formula C16H20N2O7, charge 0, mass 352.0; SMILES CN1C(=O)CC[C@H]1c1ccc[n+]([C@H]2O[C@H](C(=O)[O-])[C@@H](O)[C@H](O)[C@H]2O)c1; InChIKey XWZCZWKUGIQPJD-CVRQRIFOSA-N; MetaCyc CPD-2747; reaction: UDPglucuronate + cotinine <=> UDP + cotinine-glucuronide (rxn26824)
trans-3-hydroxycotinine-glucuronide (cpd24392): formula C16H19N2O8, charge -1, mass 368.0; SMILES CN1C(=O)[C@H](O[C@H]2O[C@H](C(=O)[O-])[C@@H](O)[C@H](O)[C@H]2O)C[C@H]1c1cccnc1; InChIKey WALNNKZUGHYSCT-MBWYJTGFSA-M; MetaCyc CPD-2752; reaction: UDPglucuronate + trans-3'-hydroxycotinine <=> UDP + H+ + trans-3-hydroxycotinine-glucuronide (rxn26817)
N-methylmaleimide (cpd24393): formula C5H5NO2, charge 0, mass 111.0; SMILES CN1C(=O)C=CC1=O; InChIKey SEEYREPSKCQBBF-UHFFFAOYSA-N; MetaCyc CPD-28
N-methylcotininium ion (cpd24396): formula C11H15N2O, charge 1, mass 191.0; SMILES CN1C(=O)CC[C@H]1c1ccc[n+](C)c1; InChIKey VHRXFWHPQMABEK-JTQLQIEISA-N; synonyms cotinine methonium ion; MetaCyc CPD-3184; reaction: cotinine <=> N-methylcotininium ion (rxn26823)
(5s)-1-methyl-5-(1-oxido-3-pyridinyl)-2-pyrrolidinone (cpd24397): formula C10H12N2O2, charge 0, mass 192.0; SMILES CN1C(=O)CC[C@H]1c1ccc[n+]([O-])c1; InChIKey CIPULDKLIIVIER-VIFPVBQESA-N; synonyms 2-pyrrolidinone, 1-methyl-5-(1-oxido-3-pyridinyl)-, (5S)-; 2-pyrrolidinone, 1-methyl-5-(3-pyridinyl)-, N-oxide, (S)-; cotinine N-oxide; MetaCyc CPD-3185; reaction: cotinine => (5s)-1-methyl-5-(1-oxido-3-pyridinyl)-2-pyrrolidinone (rxn26822)
5-(3-pyridyl)-tetrahydro-furan-2-one (cpd24404): formula C9H9NO2, charge 0, mass 163.0; SMILES O=C1CCC(c2cccnc2)O1; InChIKey TUQJJRAPYHGKLP-UHFFFAOYSA-N; MetaCyc CPD-3195
m-chlorohippurate (cpd24415): formula C9H7ClNO3, charge -1, mass 213.0; SMILES O=C([O-])CNC(=O)c1cccc(Cl)c1; InChIKey ICYUIIJXZHPESK-UHFFFAOYSA-M; synonyms m-chlorohippuric acid; MetaCyc CPD-3487; reaction: H2O + m-chlorohippurate => Glycine + 3-chlorobenzoate (rxn26845)
Tween 40 (cpd24417): formula C26H50O3, charge 0, mass 410.0; SMILES CCCCCCCCCCCCCCCC(=O)OCCC(C)C1OCC(C)[C@@H]1C; InChIKey ZCUWWXOQGVECNU-BHBCTHOTSA-N; MetaCyc CPD-3567
butanedioic acid, monomethyl ester (cpd24419): formula C5H7O4, charge -1, mass 132.0; SMILES COC(=O)CCC(=O)[O-]; InChIKey JDRMYOQETPMYQX-UHFFFAOYSA-M; synonyms butanedioic acid monomethyl ester; methyl hydrogen succinate; mono-methyl hydrogen succinate; monomethylsuccinate; MetaCyc CPD-3572
methyl pyruvate (cpd24420): formula C4H6O3, charge 0, mass 102.0; SMILES COC(=O)C(C)=O; InChIKey CWKLZLBVOJRSOM-UHFFFAOYSA-N; synonyms propanoic acid, 2-oxo-, methyl ester; pyruvic acid methylester; MetaCyc CPD-3573
3-O-methyl-alpha-D-glucopyranose (cpd24422): formula C7H14O6, charge 0, mass 194.0; SMILES CO[C@@H]1[C@@H](O)[C@@H](O)O[C@H](CO)[C@H]1O; InChIKey SCBBSJMAPKXHAH-OVHBTUCOSA-N; MetaCyc CPD-3610
1-O-methyl-beta-D-glucuronate (cpd24423): formula C7H11O7, charge -1, mass 208.0; SMILES CO[C@@H]1O[C@H](C(=O)[O-])[C@@H](O)[C@H](O)[C@H]1O; InChIKey BOFXVYGDIRCHEQ-GHQVIJFQSA-M; synonyms 1-O-methyl-beta-D-glucuronic acid; b-methyl-D-glucuronic acid; beta-methyl-D-glucuronate; beta-methyl-D-glucuronic acid; methyl-beta-D-glucopyranosiduronic acid; methyl-beta-D-glucuronide; methylglucopyranosiduronic acid; MetaCyc CPD-3611
1-O-methyl-alpha-D-mannopyranoside (cpd24424): formula C7H14O6, charge 0, mass 194.0; SMILES CO[C@H]1O[C@H](CO)[C@@H](O)[C@H](O)[C@@H]1O; InChIKey HOVAGTYPODGVJG-VEIUFWFVSA-N; synonyms a-methyl-D-mannoside; alpha-D-methyl mannoside; alpha-methyl mannopyranoside; alpha-methyl-D-(-)-mannoside; methyl alpha-D-mannopyranoside; methyl alpha-D-mannoside; MetaCyc CPD-3612
1-O-methyl-beta-D-xylopyranose (cpd24425): formula C6H12O5, charge 0, mass 164.0; SMILES CO[C@@H]1OC[C@@H](O)[C@H](O)[C@H]1O; InChIKey ZBDGHWFPLXXWRD-JGWLITMVSA-N; synonyms b-methyl-D-xyloside; beta-methyl-D-xyloside; methyl beta-D-xylopyranoside; methyl beta-D-xyloside; MetaCyc CPD-3613
2,7-anhydro-beta-D-altro-2-heptulopyranose (cpd24426): formula C7H12O6, charge 0, mass 192.0; SMILES OC[C@@]12OC[C@@H](O1)[C@@H](O)[C@@H](O)[C@@H]2O; InChIKey GKUQBELMWYQKKJ-BNWJMWRWSA-N; synonyms 2,7-anhydro-beta-D-altro-hept-2-ulopyranose; sedoheptulosan; sedoheptulose anhydride; MetaCyc CPD-3614
2-Acetamido-2-deoxy-D-glucitol (cpd24427): formula C8H17NO6, charge 0, mass 223.0; SMILES CC(=O)N[C@@H](CO)[C@@H](O)[C@H](O)[C@H](O)CO; InChIKey DWAICOVNOFPYLS-LXGUWJNJSA-N; synonyms 2-Acetamido-2-deoxyglucitol; N-acetyl -D- glucosaminitol; D-Glucitol, 2-(acetylamino)-2-deoxy-; MetaCyc CPD-3615
D-lactate methyl ester (cpd24428): formula C4H8O3, charge 0, mass 104.0; SMILES COC(=O)[C@@H](C)O; InChIKey LPEKGGXMPWTOCB-GSVOUGTGSA-N; synonyms D-lactic acid methyl ester; methyl (R)-lactate; methyl D-lactate; MetaCyc CPD-3621
2-aminobutane (cpd24429): formula C4H12N, charge 1, mass 73.0; SMILES CCC(C)[NH3+]; InChIKey BHRZNVHARXXAHW-UHFFFAOYSA-O; synonyms 2-aminobutane base; 2-butanamine; 2-butylamine; butafume; deccotane; frucote; methylpropylamine; sec-butylamine; MetaCyc CPD-3627
2-(1,3-dioxoisoindol-2-yl)glutaric acid (cpd24431): formula C13H9NO6, charge -2, mass 277.0; SMILES O=C([O-])CC[C@@H](C(=O)[O-])N1C(=O)c2ccccc2C1=O; InChIKey FEFFSKLJNYRHQN-VIFPVBQESA-L; synonyms 2-Phthalimidoglutaric acid; 2-phthalimidoglutarate; 2-phthalimidoglutaric acid; L-2-Phthalimidoglutaric acid; L-2-phthalimidoglutaric acid; N-Phthaloyl-L-glutamic acid; N-Phthalyl-L-glutamic acid; N-phthaloyl-L-glutamate; MetaCyc CPD-3662
1-aminopentane (cpd24432): formula C5H14N, charge 1, mass 87.0; SMILES CCCCC[NH3+]; InChIKey DPBLXKKOBLCELK-UHFFFAOYSA-O; synonyms 1-pentanamine; 1-pentylamine; monoamylamine; n-amylamine; n-pentylamine; norleucamine; MetaCyc CPD-3681